Characterised fungal biosynthetic genes: ascochin (FunBGCs)

Organism: Paraphaeosphaeria sp. SJC-F9

Genes, in cluster order
- ascD: polyketide synthase AscD

References: PMID 38815056